Reaction: UDP + N-Acetyl-beta-D-glucosaminyl-1,3-beta-D-galactosyl-1,3-(N-acetyl-beta-D-glucosaminyl-1,6)-N-acetyl-D-galactosaminyl-R = UDP-N-acetyl-alpha-D-glucosamine + a beta-D-galactosyl-(1->3)-[N-acetyl-beta-D-glucosaminyl-(1->6)]-N-acetyl-alpha-D-galactosaminyl derivative
Not balanced or not checked.
Compounds:
- UDP (MNXM1102128; chebi:58223), C9H11N2O12P2, charge -3, SMILES O=C1C=CN([C@@H]2O[C@H](COP(=O)([O-])OP(=O)([O-])[O-])[C@@H](O)[C@H]2O)C(=O)N1
- N-Acetyl-beta-D-glucosaminyl-1,3-beta-D-galactosyl-1,3-(N-acetyl-beta-D-glucosaminyl-1,6)-N-acetyl-D-galactosaminyl-R (MNXM736721; keggC:C04930), C30H50N3O21*, charge 0, SMILES [*]O[C@H]1O[C@H](CO[C@@H]2O[C@H](CO)[C@@H](O)[C@H](O)[C@H]2NC(C)=O)[C@H](O)[C@H](O[C@@H]2O[C@H](CO)[C@H](O)[C@H](O[C@@H]3O[C@H](CO)[C@@H](O)[C@H](O)[C@H]3NC(C)=O)[C@H]2O)[C@H]1NC(C)=O
- UDP-N-acetyl-alpha-D-glucosamine (MNXM1104529; chebi:57705), C17H25N3O17P2, charge -2, SMILES CC(=O)N[C@H]1[C@@H](OP(=O)([O-])OP(=O)([O-])OC[C@H]2O[C@@H](N3C=CC(=O)NC3=O)[C@H](O)[C@@H]2O)O[C@H](CO)[C@@H](O)[C@@H]1O
- a beta-D-galactosyl-(1->3)-[N-acetyl-beta-D-glucosaminyl-(1->6)]-N-acetyl-alpha-D-galactosaminyl derivative (MNXM739581; chebi:139604), C22H37N2O16*, charge 0, SMILES [*]O[C@H]1O[C@H](CO[C@@H]2O[C@H](CO)[C@@H](O)[C@H](O)[C@H]2NC(C)=O)[C@H](O)[C@H](O[C@@H]2O[C@H](CO)[C@H](O)[C@H](O)[C@H]2O)[C@H]1NC(C)=O

The same reaction in each source database:
- KEGG: UDP-N-acetyl-alpha-D-glucosamine + beta-D-Galactosyl-1,3-(N-acetyl-beta-D-glucosaminyl-1,6)-N-acetyl-D-galactosaminyl-R <=> UDP + N-Acetyl-beta-D-glucosaminyl-1,3-beta-D-galactosyl-1,3-(N-acetyl-beta-D-glucosaminyl-1,6)-N-acetyl-D-galactosaminyl-R

Names: UDP-N-acetyl-D-glucosamine:beta-D-galactosyl-(1->3)-[N-acetyl-D-glucosaminyl-(1->6)]-N-acetyl-D-galactosaminyl-R 3-beta-N-acetyl-D-glucosaminyltransferase; beta-1,3-galactosyl-O-glycosyl-glycoprotein beta-1,3-N-acetylglucosaminyltransferase
EC numbers: 2.4.1.146 (beta-1,3-galactosyl-O-glycosyl-glycoprotein beta-1,3-N-acetylglucosaminyltransferase)
Source identifiers: KEGG R04636
MetaNetX MNXR148860
